Relations of Homo sapiens monodehydro-L-ascorbic acid in HumanCyc, through Pathway Commons
Pathway Commons derived these pairs by rule from the database's reactions. Any PMIDs belong to those reactions, and may not test the pair.

monodehydro-L-ascorbic acid is produced from hydrogen peroxide.